Reaction: 21-Dehydro-11-deoxycortisol + NADPH = NADP(+) + 11-deoxycortisol
Not balanced or not checked.

The same reaction in each source database:
- SABIO-RK: H+ + NADPH + 21-Dehydro-11-deoxycortisol = NADP+ + 11-Deoxycortisol

Names: 21-hydroxysteroid dehydrogenase (NADP(+))
EC numbers: 1.1.1.151 (21-hydroxysteroid dehydrogenase (NADP(+)))
Source identifiers: SABIO-RK 11544
MetaNetX MNXR130585
